YF 476
organism not stated, Comparative Toxicogenomics Database, MeSH C104428

Interactions in context:
- YF 476 binds to and results in decreased activity of CCKBR protein (PMID 15940630)
